GLE1 (Homo sapiens): relations recorded in PhosphoSitePlus

GLE1 has its phosphorylation controlled by GSK3B [PMID 19690332, 19691289, 20068231, 21983960, 22115753, 22424773 and 9 more]; MAPK1 [PMID 19690332, 19691289, 20068231, 21983960, 22115753, 22424773 and 9 more]; MAPK3 [PMID 19690332, 19691289, 20068231, 21983960, 22115753, 22424773 and 9 more]; MAPK8 [PMID 19690332, 19691289, 20068231, 21983960, 22115753, 22424773 and 9 more].